Reaction: (6Z,9Z,12Z,15Z)-octadecatetraenoyl-CoA + NADP(+) + 2 H2O = (9Z,12Z,15Z)-octadecatrienoyl-CoA + H(+) + O2 + NADPH
Mass and charge balanced.
Compounds:
- (6Z,9Z,12Z,15Z)-octadecatetraenoyl-CoA (MNXM1103967; chebi:71489), C39H58N7O17P3S, charge -4, SMILES CC/C=C\C/C=C\C/C=C\C/C=C\CCCCC(=O)SCCNC(=O)CCNC(=O)[C@H](O)C(C)(C)COP(=O)([O-])OP(=O)([O-])OC[C@H]1O[C@@H](N2C=NC3=C2N=CN=C3N)[C@H](O)[C@@H]1OP(=O)([O-])[O-]
- NADP(+) (MNXM5; chebi:58349), C21H25N7O17P3, charge -3, SMILES NC(=O)C1=CC=C[N+]([C@@H]2O[C@H](COP(=O)([O-])OP(=O)([O-])OC[C@H]3O[C@@H](N4C=NC5=C4N=CN=C5N)[C@H](OP(=O)([O-])[O-])[C@@H]3O)[C@@H](O)[C@H]2O)=C1
- H2O (WATER; mnx:WATER), H2O, charge 0, SMILES [H]O[H]
- (9Z,12Z,15Z)-octadecatrienoyl-CoA (MNXM1104785; chebi:74034), C39H60N7O17P3S, charge -4, SMILES CC/C=C\C/C=C\C/C=C\CCCCCCCC(=O)SCCNC(=O)CCNC(=O)[C@H](O)C(C)(C)COP(=O)([O-])OP(=O)([O-])OC[C@H]1O[C@@H](N2C=NC3=C2N=CN=C3N)[C@H](O)[C@@H]1OP(=O)([O-])[O-]
- H(+) (MNXM1; mnx:PROTON), H, charge 1, SMILES [H+]
- O2 (MNXM735438; chebi:15379), O2, charge 0, SMILES O=O
- NADPH (MNXM738702; chebi:57783), C21H26N7O17P3, charge -4, SMILES NC(=O)C1=CN([C@@H]2O[C@H](COP(=O)([O-])OP(=O)([O-])OC[C@H]3O[C@@H](N4C=NC5=C4N=CN=C5N)[C@H](OP(=O)([O-])[O-])[C@@H]3O)[C@@H](O)[C@H]2O)C=CC1

The same reaction in each source database:
- BiGG: 2 H2O H2O + Nicotinamide adenine dinucleotide phosphate + Stearidonyl coenzyme A = H+ + Nicotinamide adenine dinucleotide phosphate - reduced + O2 O2 + Alpha-Linolenoyl-CoA
- VMH: O2 + h + Nicotinamide adenine dinucleotide phosphate - reduced + alpha-Linolenoyl-CoA => 2 Water + Nicotinamide adenine dinucleotide phosphate + stearidonyl coenzyme A

Names: HMR 2472

Source identifiers: BiGG HMR_2472, VMH HMR_2472
MetaNetX MNXR158529
